Clinical Implications of Cancer Stem Cell Biology in Hepatocellular Carcinoma
Clinical Implications of Cancer Stem Cell Biology in Hepatocellular Carcinoma. Junfang Ji, et al. Semin Oncol. ;39(4):461-472. PMC3409471, F2

Wnt/β-catenin, AKT, TGF-β and IL-6/STAT3 signaling pathways are deregulated in hepatic CSCs. Activation of the Wnt pathway results in β-catenin accumulation in the cytosol and translocation into the nucleus, where β-catenin transcriptional activates the expression of its targets, such as cyclinD1, EpCAM, and miR-181. AKT is activated by two phosphorylation sites Thr308 and Ser473. Phosphorylation of Thr308 is promoted by PI3K and suppressed by PTEN. Activated AKT protect hepatic CSCs from apoptosis through the induction of BCL-2 and ABCG2 under the pressure of chemotherapy. Activated AKT could also interact with HIF-1α to induce VEGF and PDGF-BB expression for regulating the homeostasis and drug resistance of hepatic CSCs. Impaired TGF TGF-β signaling together with activation of IL-6/STAT3 pathway is important to regulate the differentiation and chemoresistance of EpCAM+ hepatic CSCs. Studies have shown that these pathways are interconnected, which may further promote stemness and carcinogenesis in HCC.

Candidate Homo sapiens genes, from OCR of the figure and alias matching: CTNNB1, NLK, EPCAM, ADAM17, GATA6, CDX2, GSK3B, FHL2, APC, LEF1, HIF1A, ABCG2, PTEN, STAT3, EGFR
